fluoranthene
Homo sapiens, Comparative Toxicogenomics Database, MeSH C007738

Fluoranthene results in increased expression of mRNA:
- CXCL8, IFNG, IL4, IL6, TGFB1 (PMID 18434080)
- CYP1A1, CYP1A2 (PMID 12107646)
- CYP2B6, NR1I3 (PMID 33249052)
- CYP2E1, VMP1 (PMID 16269432)
- EGR1, MUC5AC (PMID 29787794)
- CYP1B1 (PMID 27196671)
- NOS3 (PMID 15183461)

Fluoranthene results in increased expression of protein:
- CYP1A1 (PMID 21784029)
- EGR1 (PMID 15342960)
- ICAM1 (PMID 22313677)
- MUC5AC (PMID 29787794)
- NOS3 (PMID 15183461)

Fluoranthene results in increased activity of protein:
- AHR (PMID 17665671)
- NR1I3 (PMID 28927721)

Fluoranthene results in increased secretion of protein:
- CXCL8 (PMID 18434080)
- IL6 (PMID 29787794)

Fluoranthene results in decreased expression of mRNA:
- CXCL8 (PMID 23724284)

Fluoranthene results in increased cleavage of protein:
- PARP1 (PMID 21132278)

Fluoranthene results in increased susceptibility to protein:
- TNF (PMID 18434080)

Interactions in context:
- [Benzo(a)pyrene co-treated with fluoranthene] affects the expression of A2M mRNA (PMID 17690111)
- AHR protein affects the reaction [[naphthalene co-treated with phenanthrene co-treated with anthracene co-treated with fluoranthene co-treated with pyrene] results in decreased expression of AR protein] (PMID 30980910)
- AHR protein affects the reaction [[naphthalene co-treated with phenanthrene co-treated with anthracene co-treated with fluoranthene co-treated with pyrene] results in increased expression of ESR1 protein] (PMID 30980910)
- AHRR protein affects the reaction [[naphthalene co-treated with phenanthrene co-treated with anthracene co-treated with fluoranthene co-treated with pyrene] results in decreased expression of AHR protein] (PMID 30980910)
- [benz(a)anthracene co-treated with Benzo(a)pyrene co-treated with benzo(j)fluoranthene co-treated with benzo(k)fluoranthene co-treated with chrysene co-treated with fluoranthene co-treated with pyrene] promotes the reaction [indeno(1,2,3-cd)pyrene results in increased activity of AHR protein] (PMID 17665671)
- [benz(a)anthracene co-treated with Benzo(a)pyrene co-treated with benzo(j)fluoranthene co-treated with benzo(k)fluoranthene co-treated with chrysene co-treated with indeno(1,2,3-cd)pyrene co-treated with fluoranthene] promotes the reaction [pyrene results in increased activity of AHR protein] (PMID 17665671)
- [benz(a)anthracene co-treated with Benzo(a)pyrene co-treated with benzo(j)fluoranthene co-treated with benzo(k)fluoranthene co-treated with chrysene co-treated with indeno(1,2,3-cd)pyrene co-treated with pyrene] promotes the reaction [fluoranthene results in increased activity of AHR protein] (PMID 17665671)
- [benz(a)anthracene co-treated with Benzo(a)pyrene co-treated with benzo(j)fluoranthene co-treated with benzo(k)fluoranthene co-treated with indeno(1,2,3-cd)pyrene co-treated with fluoranthene co-treated with pyrene] promotes the reaction [chrysene results in increased activity of AHR protein] (PMID 17665671)
- [benz(a)anthracene co-treated with Benzo(a)pyrene co-treated with benzo(j)fluoranthene co-treated with chrysene co-treated with indeno(1,2,3-cd)pyrene co-treated with fluoranthene co-treated with pyrene] promotes the reaction [benzo(k)fluoranthene results in increased activity of AHR protein] (PMID 17665671)
- [benz(a)anthracene co-treated with Benzo(a)pyrene co-treated with benzo(k)fluoranthene co-treated with chrysene co-treated with indeno(1,2,3-cd)pyrene co-treated with fluoranthene co-treated with pyrene] promotes the reaction [benzo(j)fluoranthene results in increased activity of AHR protein] (PMID 17665671)
- [benz(a)anthracene co-treated with benzo(j)fluoranthene co-treated with benzo(k)fluoranthene co-treated with chrysene co-treated with indeno(1,2,3-cd)pyrene co-treated with fluoranthene co-treated with pyrene] promotes the reaction [Benzo(a)pyrene results in increased activity of AHR protein] (PMID 17665671)
- [Benzo(a)pyrene co-treated with benzo(j)fluoranthene co-treated with benzo(k)fluoranthene co-treated with chrysene co-treated with indeno(1,2,3-cd)pyrene co-treated with fluoranthene co-treated with pyrene] promotes the reaction [benz(a)anthracene results in increased activity of AHR protein] (PMID 17665671)
- [fluoranthene co-treated with Benzo(a)pyrene] results in increased activity of AHR protein (PMID 17665671)
- fluoranthene promotes the reaction [pyrene results in increased activity of AHR protein] (PMID 17665671)
- [naphthalene co-treated with phenanthrene co-treated with anthracene co-treated with fluoranthene co-treated with pyrene] results in decreased expression of AHR protein (PMID 28710019, 30980910)
- pyrene promotes the reaction [fluoranthene results in increased activity of AHR protein] (PMID 17665671)
- AHRR protein affects the reaction [[naphthalene co-treated with phenanthrene co-treated with anthracene co-treated with fluoranthene co-treated with pyrene] results in decreased expression of CYP1A1 protein] (PMID 30980910)
- [naphthalene co-treated with phenanthrene co-treated with anthracene co-treated with fluoranthene co-treated with pyrene] results in decreased expression of AHRR protein (PMID 28710019)
- [Benzo(a)pyrene co-treated with fluoranthene] affects the expression of AKR1B1 mRNA (PMID 17690111)
- [Benzo(a)pyrene co-treated with fluoranthene] affects the expression of ALDOB mRNA (PMID 17690111)
- [Benzo(a)pyrene co-treated with fluoranthene] affects the expression of APOC3 mRNA (PMID 17690111)
- fluoranthene binds to and results in decreased activity of AR protein (PMID 10771140)
- fluoranthene inhibits the reaction [[6-fluorotestosterone co-treated with Norgestrel] binds to and results in increased activity of AR protein] (PMID 33049310)
- fluoranthene inhibits the reaction [Metribolone results in increased activity of AR protein] (PMID 18324785)
- [naphthalene co-treated with phenanthrene co-treated with anthracene co-treated with fluoranthene co-treated with pyrene] results in decreased expression of AR protein (PMID 30980910)
- [naphthalene co-treated with phenanthrene co-treated with anthracene co-treated with fluoranthene co-treated with pyrene] affects the expression of ARNT protein (PMID 28710019)
- [naphthalene co-treated with phenanthrene co-treated with anthracene co-treated with fluoranthene co-treated with pyrene] results in decreased expression of ARNT mRNA (PMID 28710019)
- [naphthalene co-treated with phenanthrene co-treated with anthracene co-treated with fluoranthene co-treated with pyrene] results in increased expression of ARNT mRNA (PMID 28710019)
- [Benzo(a)pyrene co-treated with fluoranthene] affects the expression of BAX mRNA (PMID 17690111)
- [Benzo(a)pyrene co-treated with fluoranthene] affects the expression of CDH1 mRNA (PMID 17690111)
- [Benzo(a)pyrene co-treated with fluoranthene] affects the expression of CDKN1A mRNA (PMID 17690111)
- [naphthalene co-treated with phenanthrene co-treated with anthracene co-treated with fluoranthene co-treated with pyrene] affects the expression of COMT mRNA (PMID 28710019)
- [naphthalene co-treated with phenanthrene co-treated with anthracene co-treated with fluoranthene co-treated with pyrene] results in increased expression of and affects the activity of COMT protein (PMID 28710019)
- [Benzo(a)pyrene co-treated with fluoranthene] affects the expression of CP mRNA (PMID 17690111)
- TNF protein promotes the reaction [fluoranthene results in increased expression of CXCL8 mRNA] (PMID 18434080)
- TNF protein promotes the reaction [fluoranthene results in increased secretion of CXCL8 protein] (PMID 18434080)
- [fluoranthene co-treated with pyrene] promotes the reaction [Benzo(a)pyrene results in increased expression of CYP1A1 mRNA] (PMID 33249052)
- fluoranthene promotes the reaction [Benzo(a)pyrene results in increased expression of CYP1A1 mRNA] (PMID 33249052)
- [naphthalene co-treated with phenanthrene co-treated with anthracene co-treated with fluoranthene co-treated with pyrene] affects the expression of CYP1A1 mRNA (PMID 28710019)
- [naphthalene co-treated with phenanthrene co-treated with anthracene co-treated with fluoranthene co-treated with pyrene] affects the expression of CYP1A1 protein (PMID 28710019)
- [naphthalene co-treated with phenanthrene co-treated with anthracene co-treated with fluoranthene co-treated with pyrene] results in decreased expression of CYP1A1 protein (PMID 30980910)
- Benzo(a)pyrene inhibits the reaction [fluoranthene results in increased expression of CYP2B6 mRNA] (PMID 33249052)
- [fluoranthene co-treated with Benzo(a)pyrene] inhibits the reaction [pyrene results in increased expression of CYP2B6 mRNA] (PMID 33249052)
- [pyrene co-treated with Benzo(a)pyrene] inhibits the reaction [fluoranthene results in increased expression of CYP2B6 mRNA] (PMID 33249052)
- [pyrene co-treated with fluoranthene] results in increased expression of CYP2B6 mRNA (PMID 33249052)
- [Benzo(a)pyrene co-treated with fluoranthene] affects the expression of ECE1 mRNA (PMID 17690111)
- fluoranthene binds to and results in increased activity of ESR1 protein (PMID 33049310)
- fluoranthene promotes the reaction [Estradiol results in increased activity of ESR1 protein] (PMID 12441364)
- Fulvestrant inhibits the reaction [fluoranthene promotes the reaction [Estradiol results in increased activity of ESR1 protein]] (PMID 12441364)
- [naphthalene co-treated with phenanthrene co-treated with anthracene co-treated with fluoranthene co-treated with pyrene] results in increased expression of ESR1 protein (PMID 30980910)
- fluoranthene binds to and results in increased activity of ESR2 protein (PMID 33049310)
- [Benzo(a)pyrene co-treated with fluoranthene] affects the expression of FABP1 mRNA (PMID 17690111)
- [Benzo(a)pyrene co-treated with fluoranthene] affects the expression of G6PD mRNA (PMID 17690111)
- [Benzo(a)pyrene co-treated with fluoranthene] affects the expression of GCK mRNA (PMID 17690111)
- [fluoranthene co-treated with Benzo(a)pyrene] results in increased expression of H2AX protein (PMID 33249052)
- [pyrene co-treated with fluoranthene co-treated with Benzo(a)pyrene] results in increased expression of H2AX protein (PMID 33249052)
- [Benzo(a)pyrene co-treated with fluoranthene] affects the expression of HIF1A mRNA (PMID 17690111)
- [Benzo(a)pyrene co-treated with fluoranthene] affects the expression of IGF1 mRNA (PMID 17690111)
- TNF protein inhibits the reaction [fluoranthene results in increased expression of IL4 mRNA] (PMID 18434080)
- TNF protein promotes the reaction [fluoranthene results in increased expression of IL6 mRNA] (PMID 18434080)
- [Benzo(a)pyrene co-treated with fluoranthene] affects the expression of MDM2 mRNA (PMID 17690111)
- [naphthalene co-treated with phenanthrene co-treated with anthracene co-treated with fluoranthene co-treated with pyrene] results in increased expression of NFKB2 protein (PMID 30980910)
- 1-(2-(3-(4-methoxyphenyl)propoxy)-4-methoxyphenylethyl)-1H-imidazole inhibits the reaction [fluoranthene results in increased expression of NOS3 protein] (PMID 15183461)
- 1,2-bis(2-aminophenoxy)ethane N,N,N',N'-tetraacetic acid acetoxymethyl ester inhibits the reaction [fluoranthene results in increased expression of NOS3 mRNA] (PMID 15183461)
- nickel chloride inhibits the reaction [fluoranthene results in increased expression of NOS3 protein] (PMID 15183461)
- Proadifen inhibits the reaction [fluoranthene results in increased expression of NOS3 protein] (PMID 15183461)
- fluoranthene binds to and results in increased activity of NR1I2 protein (PMID 33049310)
- [Benzo(a)pyrene co-treated with fluoranthene] inhibits the reaction [pyrene results in increased expression of NR1I3 mRNA] (PMID 33249052)
- [Benzo(a)pyrene co-treated with pyrene] inhibits the reaction [fluoranthene results in increased expression of NR1I3 mRNA] (PMID 33249052)
- Benzo(a)pyrene inhibits the reaction [fluoranthene results in increased expression of NR1I3 mRNA] (PMID 33249052)
- fluoranthene inhibits the reaction [pyrene results in increased expression of NR1I3 mRNA] (PMID 33249052)
- pyrene inhibits the reaction [fluoranthene results in increased expression of NR1I3 mRNA] (PMID 33249052)
- fluoranthene binds to and results in increased activity of PPARG protein (PMID 33049310)
- [Benzo(a)pyrene co-treated with fluoranthene] affects the expression of SAT1 mRNA (PMID 17690111)
- [Benzo(a)pyrene co-treated with fluoranthene] affects the expression of SERPINA3 mRNA (PMID 17690111)
- [Benzo(a)pyrene co-treated with fluoranthene] affects the expression of SPP1 mRNA (PMID 17690111)
- TNF protein inhibits the reaction [fluoranthene results in increased expression of TGFB1 mRNA] (PMID 18434080)
- fluoranthene promotes the reaction [Benzo(a)pyrene results in increased expression of TP53 protein] (PMID 22120587)
- [Benzo(a)pyrene co-treated with fluoranthene] affects the expression of TYROBP mRNA (PMID 17690111)
- [Benzo(a)pyrene co-treated with fluoranthene] affects the expression of XRCC1 mRNA (PMID 17690111)

Effects on cell and tissue processes:
- [naphthalene co-treated with phenanthrene co-treated with anthracene co-treated with fluoranthene co-treated with pyrene] results in increased acid phosphatase activity, in Granulosa Cells, Cell Line, Transformed (PMID 28710019)
- [naphthalene co-treated with phenanthrene co-treated with anthracene co-treated with fluoranthene co-treated with pyrene] results in increased acid phosphatase activity, in Granulosa Cells, Cell Line, Tumor (PMID 28710019)
- [naphthalene co-treated with phenanthrene co-treated with anthracene co-treated with fluoranthene co-treated with pyrene] results in increased cell population proliferation, in Granulosa Cells, Cell Line, Transformed (PMID 28710019)
- [phenanthrene co-treated with fluoranthene co-treated with pyrene] results in decreased cellular metabolic process, in Human Umbilical Vein Endothelial Cells (PMID 33359405)
- Plant Extracts inhibits the reaction [[phenanthrene co-treated with fluoranthene co-treated with pyrene] results in decreased cellular metabolic process], in Human Umbilical Vein Endothelial Cells (PMID 33359405)
- fluoranthene results in increased glutathione metabolic process, in Alveolar Epithelial Cells, Cell Line (PMID 29526570)
- [fluoranthene results in increased glutathione metabolic process] which results in decreased abundance of Glutathione, in Alveolar Epithelial Cells, Cell Line (PMID 29526570)
- fluoranthene results in increased negative regulation of cell population proliferation, in Alveolar Epithelial Cells, Cell Line (PMID 29526570)
- fluoranthene results in increased negative regulation of superoxide dismutase activity, in Alveolar Epithelial Cells, Cell Line (PMID 29526570)
- fluoranthene results in increased positive regulation of execution phase of apoptosis, in Alveolar Epithelial Cells, Cell Line (PMID 29526570)
- fluoranthene results in increased positive regulation of reactive oxygen species biosynthetic process, in Alveolar Epithelial Cells, Cell Line (PMID 29526570)
